inhibition of cellular proliferation by gleevec

Organism: Homo sapiens
Source: BioCarta (as imported by the Pathway Interaction Database) gleevecpathway

Steps (the source gives no order; links and order are inferred where one step's product is used by another):

Step 1
GRB2/SOS-1 => GRB2/SOS-1 {active}
Catalyst: BCR
Where:
  GRB2/SOS-1 = complex of GRB2, Sos1
  GRB2/SOS-1 {active} = complex of GRB2, Sos1
Followed by: step 3

Step 2
GRB2/SOS-1 => GRB2/SOS-1 {active}
Catalyst: BCR
Negative regulators: Gleevec
Followed by: step 3

Step 3
RAS (HRAS) => RAS (HRAS) {active}
Catalyst: GRB2/SOS-1 {active}
Followed by: step 4, step 10

Step 4
RAF1 => RAF1 {active}
Catalyst: RAS (HRAS) {active}
Followed by: step 5

Step 5
MEK1 (MAP2K1) => MEK1 (MAP2K1) {active}
Catalyst: RAF1 {active}
Followed by: step 6

Step 6
ERK1 (MAPK3) => ERK1 (MAPK3) {active}
Catalyst: MEK1 (MAP2K1) {active}
Followed by: step 7

Step 7
c-FOS => c-FOS {active} [cytoplasm]
Catalyst: ERK1 (MAPK3) {active}
Followed by: step 8

Step 8: Transport
c-FOS {active} [cytoplasm] => c-FOS {active} [nucleus]
Followed by: step 9

Step 9: Gene expression
Positive regulators: c-FOS {active} [nucleus]

Step 10
MEKK1 (MAP3K1) => MEKK1 (MAP3K1) {active}
Catalyst: RAS (HRAS) {active}
Followed by: step 11

Step 11
MKK4 (MAP2K4) => MKK4 (MAP2K4) {active}
Catalyst: MEKK1 (MAP3K1) {active}
Followed by: step 12

Step 12
JNK (MAPK8) => JNK (MAPK8) {active}
Takes place in: cytoplasm
Catalyst: MKK4 (MAP2K4) {active}
Followed by: step 13

Step 13
c-JUN => c-JUN {active} [cytoplasm]
Catalyst: JNK (MAPK8) {active} [cytoplasm]
Followed by: step 14

Step 14: Transport
c-JUN {active} [cytoplasm] => c-JUN {active} [nucleus]
Followed by: step 15

Step 15: Gene expression
Positive regulators: c-JUN {active} [nucleus]

Step 16
CRKL => CRKL {active}
Catalyst: BCR
Negative regulators: Gleevec
Followed by: step 18

Step 17
CRKL => CRKL {active}
Catalyst: BCR
Followed by: step 18

Step 18
PI3K => PI3K {active}
Catalyst: CRKL {active}
Where:
  PI3K = complex of PI3K regulatory subunit polypeptide 1 (PIK3R1), phosphatidylinositol-4,5-bisphosphate 3-kinase (PIK3CA)
  PI3K {active} = complex of PI3K regulatory subunit polypeptide 1 (PIK3R1), phosphatidylinositol-4,5-bisphosphate 3-kinase (PIK3CA)
Followed by: step 19

Step 19
AKT (AKT1) => AKT (AKT1) {active}
Catalyst: PI3K {active}
Followed by: step 20, step 23

Step 20
c-MYC => c-MYC {active} [cytoplasm]
Catalyst: AKT (AKT1) {active}
Followed by: step 21

Step 21: Transport
c-MYC {active} [cytoplasm] => c-MYC {active} [nucleus]
Followed by: step 22

Step 22: Gene expression
Positive regulators: c-MYC {active} [nucleus]

Step 23
BCL-2 (BCL2) => BCL-2 (BCL2) {active}
Catalyst: AKT (AKT1) {active}

Step 24
JAK2 => JAK2 {active}
Catalyst: BCR
Followed by: step 26, step 29

Step 25
JAK2 => JAK2 {active}
Catalyst: BCR
Negative regulators: Gleevec
Followed by: step 26, step 29

Step 26
STAT5 => STAT5 {active} [cytoplasm]
Catalyst: JAK2 {active}
Where:
  STAT5 = any of Stat5a, Stat5b
  STAT5 {active} = any of Stat5a, Stat5b
Followed by: step 27

Step 27: Transport
STAT5 {active} [cytoplasm] => STAT5 {active} [nucleus]
Followed by: step 28

Step 28: Gene expression
Positive regulators: STAT5 {active} [nucleus]

Step 29
STAT1 => STAT1 {active} [cytoplasm]
Catalyst: JAK2 {active}
Followed by: step 30

Step 30: Transport
STAT1 {active} [cytoplasm] => STAT1 {active} [nucleus]
Followed by: step 31

Step 31: Gene expression
Positive regulators: STAT1 {active} [nucleus]

Members (22): AKT1, BCL2, BCR, CRKL, FOS, GRB2, HRAS, JAK2, JUN, MAP2K1, MAP2K4, MAP3K1, MAPK3, MAPK8, MYC, PIK3CA, PIK3R1, RAF1, SOS1, STAT1, STAT5A, STAT5B